(R)-Pantolactone (cpd00744) in ModelSEED biochemistry

formula C6H10O3, charge 0, mass 130.0; SMILES CC1(C)COC(=O)[C@@H]1O; InChIKey SERHXTVXHNVDKA-BYPYZUCNSA-N

Synonyms: (3R)-dihydro-3-hydroxy-4,4-dimethyl-2(3H)-furanone; (3R)-3-hydroxy-4,4-dimethyldihydrofuran-2(3H)-one; (3R)-Dihydro-3-hydroxy-4,4-dimethyl-2(3H)-Furanone; (3R)-Dihydro-3-hydroxy-4,4-dimethyl-2(3H)-furanone; (R)-pantoyl lactone; (R)-Pantoyl lactone; D-pantolactone; pantoyl lactone

KEGG C01012; MetaCyc PANTOYL-LACTONE; ChEBI 16719

Formed in:
- NADPH + H+ => NADP + (R)-Pantolactone (rxn45727, EC 1.1.1.168, 1.1.1.214)
Consumed in:
- NADP + (R)-Pantolactone <=> NADPH + H+ + 2-Dehydropantolactone (rxn02259, EC 1.1.1.168, 1.1.1.214)
- (R)-Pantolactone + A <=> 2-Dehydropantolactone + AH2 (rxn06327, EC 1.1.99.27)
- (R)-Pantolactone + Acceptor <=> 2-Dehydropantolactone + Donor-H2 (rxn16993, EC 1.1.99.27)
- beta-Alanine + (R)-Pantolactone <=> H+ + PAN (rxn24153, EC 6.3.2.-)
- (R)-Pantolactone + Acceptor <=> Donor-H2 (rxn42154, EC 1.1.99.27)
- (R)-Pantolactone + Sulfur-Acceptors <=> 2 H+ + 2-Dehydropantolactone + Donor-H2 (rxn49381)